Possible Homo sapiens genes, matched automatically to the figure's text: IRF7, MYD88, IRAK4, IRAK1, TRAF6, TRAF3, IRAK2

Caption: TRL9 pathway activation in response to DNA. TLR9 recognizes ssDNA enriched with CpG and 5′-xCx DNA motifs and changes the conformation of the TLR9 dimers. Dimers come into closer proximity and bind to the Myd88 adaptor. The adaptor recruits IRAK kinases and forms (i) myddosomes composed of MyD88, IRAK4, IRAK1, and IRAK2 that promote the sequential recruitment of TRAF6, TAK1, and MAPKs, leading to the activation of the transcription factors NF-κB, AP-1, and CREB for the production of inflammatory cytokines or alternatively (ii) myddosomes composed of MyD88, IRAK4, and IRAK1 promote the sequential recruitment of TRAF6 and TRAF3, leading to the activation of IRF7 and the production of IFN. Created with BioRender.com.
Paper: The Interplay between Viruses and Host DNA Sensors. Sandra Huérfano, et al. Viruses. 2022 Apr;14(4):666. PMC9027975, F2
Pathway figure: Interplay between Viruses and Host DNA Sensors
